Kinetic measurements of one enzymatic reaction
Methylosinus trichosporium: enzyme. Source: Key amino acid residues in the regulation of soluble methane monooxygenase catalysis by component B (PMID 12741818).
  forward direction
Methylosinus trichosporium: methane monooxygenase (soluble) (EC 1.14.13.25), mmoB (P27356). Source: Key amino acid residues in the regulation of soluble methane monooxygenase catalysis by component B (PMID 12741818).
  forward direction
  forward direction; pH 7.6, 25 °C; concentration(NADH) 0.0001 M, concentration(Methane) 0.0003 M, concentration(O2) 0.00025 M, kcat 1.05 ± 0.01 s^-1

Reaction: NADH + H+ + O2 + Methane <-> NAD+ + H2O + Methanol (SABIO-RK)